Complex: CDK5-CDK5R1 complex
Species: Bos taurus
Database: CORUM
Description: p35 activates the Cdk5 kinase.
Synonyms: CDK5-p35 complex
Functions: signaling
Cell line: brain
Purification: anti bait coimmunoprecipitation
Reference: PMID 8090221

Subunits (2):
- CDK5 (cyclin dependent kinase 5): Cyclin-dependent-like kinase 5
- CDK5R1 (cyclin dependent kinase 5 regulatory subunit 1): Cyclin-dependent kinase 5 activator 1
